Regulon: UxuR2 regulon
Species: Bordetella bronchiseptica RB50
Database: RegPrecise 3
Biological process: Glucuronate utilization; Galacturonate utilization
Regulator family: GntR/Others
Regulator locus tag: BB2654
Regulog: UxuR2 - Alcaligenaceae
Regulator type: Transcription factor
Size: 8 genes in 1 operons
Method: comparative genomics reconstruction; positions are relative to the first gene's start codon

Regulated operons:
Operon uxuR2-dctP-dctM-dctQ-citE-ilvG-amaB-aldH
  Site: TTAGTGGCCTGACCACTGG at -49 (score 4.7)
  uxuR2 (BB2654): Predicted transcriptional regulator for glucuronate/galacturonate utilization, GntR family
  dctP (BB2653): TRAP-type C4-dicarboxylate transport system, periplasmic component
  dctM (BB2652): TRAP C4-dicarboxylate transport system, small permease component
  dctQ (BB2651): TRAP C4-dicarboxylate transport system, large permease component
  citE (BB2650): Citrate lyase beta chain (EC 4.1.3.6)
  ilvG (BB2649): COG0028: Thiamine pyrophosphate-requiring enzymes/acetolactate synthase large subunit
  amaB (BB2648): N-carbamoyl-L-amino acid amidohydrolase
  aldH (BB2647): Aldehyde dehydrogenase (EC 1.2.1.3)
